BBC3
Type: protein
Organism: Homo sapiens
Identifier: Q96PG8
Protein name: Bcl-2-binding component 3, isoforms 3/4

Curated causal relations that act on it:
1. E2F1 (Transcription factor E2F1) increases the expression of BBC3 by transcriptional regulation (indirect).
  Evidence (PMID 17263886; Homo sapiens, SK-MEL-2 cell): Up-regulation of the PUMA gene and protein by E2F-1 overexpression was detected by real-time PCR and Western blot analysis in the SK-MEL-2 melanoma cell line
2. ETV6 (Transcription factor ETV6) increases the expression of BBC3 by transcriptional regulation (indirect).
  Evidence (PMID 16828711; Mus musculus, 32D clone3 cell): Forced expression of TEL stimulated transcription via the p53-responsive element and increased the expression of cellular target genes for p53 such as cell cycle regulator p21 and apoptosis inducer Puma.
3. TP73 (Tumor protein p73) increases the expression of BBC3 by transcriptional regulation (indirect).
  Evidence (PMID 17700533; Homo sapiens): Dissociation of p73 and HDM2 leads to increased p73 transcriptional activity with upregulation of p73 target genes noxa, puma and p21, as well as enhanced apoptosis.
4. ERBB2 (Receptor tyrosine-protein kinase erbB-2) down-regulates the activity of BBC3 by phosphorylation.
  Evidence (PMID 24236056; Homo sapiens): These results show for the first time that PUMA can be phosphorylated at tyrosine residues directly by HER2. Together, our results demonstrate, for the first time, that PUMA can be tyrosine phosphorylated and that HER2-mediated phosphorylation destabilizes PUMA protein.
5. KDM4B (Lysine-specific demethylase 4B) represses the expression of BBC3 by transcriptional regulation (indirect).
  Evidence (PMID 28073943; Homo sapiens, HCT-116 cell): JMJD2B induction attenuates the transcription of key p53 transcriptional targets including p21, PIG3 and PUMA, and this modulation is dependent on the catalytic capacity of JMJD2B.
6. TCF3 (Transcription factor E2-alpha) represses the expression of BBC3 by transcriptional regulation (indirect).
  Evidence (PMID 23684607; Homo sapiens): The transcription factor TCF3, also known as E2A, drives p21 expression while repressing PUMA across cancer cell types of multiple origins.